Phenylalanine biosynthesis, chorismate => arogenate => phenylalanine
KEGG module M00910
Class: Pathway modules > Amino acid metabolism > Aromatic amino acid metabolism

Reaction steps:
Step 1: Chorismate => Prephenate. Chorismate <=> Prephenate (R01715, EC 5.4.99.5); catalysed by chorismate mutase (K01850). Genes: budding yeast ARO7; Arabidopsis CM3, CM1, CM2.
Step 2: Prephenate => L-Arogenate. Oxaloacetate + L-Arogenate <=> L-Aspartate + Prephenate (R01731, EC 2.6.1.57, 2.6.1.78); catalysed by bifunctional aspartate aminotransferase and glutamate/aspartate-prephenate aminotransferase (PAT, AAT, K15849). Genes: Arabidopsis AAT. Alternatively: L-Arogenate + 2-Oxoglutarate <=> Prephenate + L-Glutamate (R07276, EC 2.6.1.79); catalysed by bifunctional aspartate aminotransferase and glutamate/aspartate-prephenate aminotransferase (PAT, AAT, K15849). Genes: Arabidopsis AAT.
Step 3: L-Arogenate => L-Phenylalanine. L-Arogenate <=> L-Phenylalanine + H2O + CO2 (R00691, EC 4.2.1.51, 4.2.1.91); catalysed by arogenate/prephenate dehydratase (ADT, PDT, K05359). Genes: Arabidopsis ADT6, ADT1, PD1, ADT2, ADT4, ADT5.

Required orthologs, block by block:
Step 1: chorismate mutase (K01850)
Step 2: bifunctional aspartate aminotransferase and glutamate/aspartate-prephenate aminotransferase (PAT, AAT, K15849)
Step 3: arogenate/prephenate dehydratase (ADT, PDT, K05359)

Logical definition:
K01850 K15849 K05359

Pathways:
Phenylalanine, tyrosine and tryptophan biosynthesis (map00400)
Metabolic pathways (map01100)
Biosynthesis of secondary metabolites (map01110)
Biosynthesis of amino acids (map01230)

References:
Maeda H and Dudareva N. The shikimate pathway and aromatic amino Acid biosynthesis in plants. Annu Rev Plant Biol 63:73-105 (2012) doi:10.1146/annurev-arplant-042811-105439
Tzin V and Galili G. The Biosynthetic Pathways for Shikimate and Aromatic Amino Acids in Arabidopsis thaliana. Arabidopsis Book 8:e0132 (2010) doi:10.1199/tab.0132
